Drug: Saireito extract (JP18)
KEGG drug D06729
Also called: Saireito

Properties:
- Component: Bupleurum root, Alisma rhizome, Pinellia tuber, Poria sclerotium, Polyporus sclerotium, Jujube, Scutellaria root, Ginseng, Cinnamon bark, Glycyrrhiza, Ginger, (Atractylodes rhizome | Atractylodes lancea rhizome)

Efficacy:
- Antidiarrheal, Antiedemic, Anti-emetic, Diuretic

Classification:
- Therapeutic category of drugs in Japan > 5  Crude drugs and Chinese medicine formulations > 52  Traditional Chinese medicines > 520  Traditional Chinese medicines > 5200  Traditional Chinese medicines
- Classification of Japanese OTC drugs > Kampo preparations > 78 Kampo formulas (210 formulas)
- Risk category of Japanese OTC drugs > Second-class OTC drugs > TCM formulas > Saireito extract
- Traditional Chinese Medicine in Japan > Formulas > Formulas for clearing heat > Formulas for clearing heat
- Traditional Chinese Medicine in Japan > Formulas > Formulas for stomach > Antidiarrheal and antiemetic formulas
- Traditional Chinese Medicine in Japan > Formulas > Formulas for dampness > Diuretic formulas
- Drugs listed in the Japanese Pharmacopoeia > Crude drugs

Comment:
- Therapeutic category: 5200
- Product: D06729<JP>

Cross-references:
- PubChem: 47208380
